Curated chemical-gene interactions, Comparative Toxicogenomics Database
Organism: Homo sapiens

The compound results in decreased activity of protein:
- TGFB1 (PMID 15723089)

Interactions in context:
- the compound results in decreased phosphorylation of and results in decreased activity of TGFBR1 protein (PMID 15723089)

Compound: 2-phenyl-4-(3-pyridin-2-yl-1H-pyrazol-4-yl)pyridine (MeSH C502971)
